Reaction: (6Z,9Z,12Z)-octadecatrienoyl-containing glycerolipid (MNXM11636) + 2 a reduced b-type cytochrome (MNXM726611) + O2 (MNXM735438) = a (9Z,12Z)-octadeca-9,12-dien-6-ynoyl-containing glycerolipid (MNXM146715) + 2 an oxidized b-type cytochrome (MNXM726594) + 2 H2O (WATER)
Not balanced or not checked.

The same reaction in each source database:
- MetaCyc: a [glycerolipid]-gamma-linolenate + dioxygen + 2 a ferrocytochrome b5 + 2 H+ => a [glycerolipid]-((9Z,12Z)-octadecadien-6-ynoate + 2 H2O + 2 a ferricytochrome b5

Names: acyl-lipid Delta(6)-acetylenase
EC numbers: 1.14.19.38 (acyl-lipid Delta(6)-acetylenase)
Source identifiers: MetaCyc RXN-11681
MetaNetX MNXR117089
